EC 2.7.11.22: cyclin-dependent kinase (BRENDA) (part 9 of 23)

Activators (+) (continued):
- N-acetylcysteine (10 mM, increases cyclin-dependent kinase 5 phosphorylation, phosphorylation of Cdk5 on tyrosine 15 by c-Abl increases kinase activity of the p35/Cdk5 complex); Rattus norvegicus [Hsiao 2008]
- Ndd1p (regulatory coactivator, Fkh2p phosphorylation by Cdc28p is regulated by complex formation with Mcm1p and Ndd1p, and phosphorylation); Saccharomyces cerevisiae [Pic-Taylor 2004]
- neuregulin (activates phosphorylation of STAT3 in vivo); Mus musculus [Fu 2004]
- NP-40 (the detergent increases Cdk5-p35 activity with histone H1 and the autophosphorylation at p35); Rattus norvegicus [Zhu 2005]
- p25; Mus musculus, Homo sapiens, Rattus norvegicus [Fu 2004, Avraham 2007, Liu 2008]
- p25 (activator required for CDK5 activity, activation of CDK5 by p25 which is activated by cleavage of p35 to p25); Rattus norvegicus [Darios 2005]
- p25 (cyclin activator, dependent on, over 10fold increase in activity of CDK5); Mus musculus [Shelton 2004]
- p25 (increased calpain activity in sensory neurons after inflammation results in the cleavage of p35 to p25, which forms a more stable complex with Cdk5 and, consequently, leads to elevation of Cdk5 activity); Rattus norvegicus [Pareek 2006]
- p25 (inducible cytotoxic expression factor required for Cdk5 activity, formation of a complex with Cdk5, p25 overexpression increases tau phosphorylation rate); Homo sapiens [Hamdane 2003]
- p25 (interacts with CDK5); Homo sapiens [Gompel 2004]
- p25 (physically interacts with ligand-bound glucocorticoid receptor in vitro through the C-terminal portion enclosed by amino acids 190 and 262, p25 with a much stronger effect than p35 on suppression of glucocorticoid receptor transcriptional activity); Rattus norvegicus [Kino 2007]
- p25 (primes tau protein for GSK3beta in vivo); Homo sapiens [Li 2006]
- p25 (regulatory and activating subunit, soluble localization of enzyme complex); Mus musculus [Shelton 2004]
- p25 (regulatory subunit); Mus musculus [Hisanaga 2010]
- p25 (regulatory subunit and activator of Cdk5, soluble, p35 is cleaved to p25 by calpain leading to hyperactivation of Cdk5); Mus musculus, Homo sapiens [Kesavapany 2004]
- p25 (regulatory subunit of Cdk5); Homo sapiens [Lu 2005]
- p25 (regulatory subunit, binding of p25 to Cdk5 forces the activation loop to adopt an extended conformation typical of active proline-directed kinases); Homo sapiens [Hisanaga 2010]
- p25 (required for activity); Homo sapiens [Chen 2013]
- p25 (soluble cofactor of Cdk5, cleavage of p35 to p25); Mus musculus [Wei 2005]
- p34SEI-1 (i.e. TRIP-Br1, the protein binds directly to CDK4 and activates it at lower concentrations, but inhibits the enzyme at higher concentrations, p34SEI-1 has regulatory function, the binding is not affected by INK4 proteins p16 and p18, complex formation of CDK4, cyclin D2, p16, and p34SEI-1, p34SEI-1 has a LexA-mediated transactivation activity, determination of functional sequence units/fragments in the protein, overview); Homo sapiens [Li 2004]
- p35; Mus musculus, Homo sapiens, Rattus norvegicus, Danio rerio [Fu 2004, Strock 2006, Pareek 2006, Chen 2008a, Taniguchi 2007, Anne 2007, Paoletti 2008, Amin 2008, BRENDA reference 695204, Kanungo 2009]
- p35 (Cdk5 activity is dysregulated by cleavage of activator p35 to p25 by calpain); Rattus norvegicus [Saito 2007]
- p35 (activation is dependent on non-cyclin activator p35); Mus musculus [Cheung 2007]
- p35 (activation of Cdk5 requires association with two noncyclin neural-specific activators p35 and p39); Mus musculus [Cheung 2008]
- p35 (activation subunit, required, interacts with and activates Cdk5, laminin induces upregulation of p35, regulation of p35 expression, overview); Mus musculus, Homo sapiens, Rattus norvegicus [Hisanaga 2003]
- p35 (activator protein of CDK5); Homo sapiens [Tan 2010]
- p35 (membrane-bound cofactor of Cdk5, levels in primary embryonal cortical neurons are reduced by glutamate-induced stimulation of NMDA or kainate receptors through NMDA or kainate, cleavage of p35 to p25, reduced p35 leads to inhibition of Cdk5); Mus musculus [Wei 2005]
- p35 (monomeric Cdk5 has no enzymatic activity and requires association with a regulatory binding partner p35 for its activation); Rattus norvegicus [Hsiao 2008]
- p35 (p35 knockout mice (p35-/-), which exhibit significantly decreased Cdk5 activity, show delayed responses to painful thermal stimulation compared with wild-type controls. In contrast, mice overexpressing p35, which exhibit elevated levels of Cdk5 activity, are more sensitive to painful thermal stimuli than are controls); Mus musculus [Pareek 2006]
- p35 (p35 or p39 are required by cdk5); Homo sapiens [Malmstroem 2012]
- p35 (physically interacts with ligand-bound glucocorticoid receptor in vitro through the C-terminal portion enclosed by amino acids 190 and 262); Rattus norvegicus [Kino 2007]
- p35 (primes tau protein for GSK3beta in vivo); Homo sapiens [Li 2006]
- p35 (principal activator); Mus musculus [Sen 2008]
- p35 (regulatory activating cofactor of cdk5); Rattus norvegicus [Zhen 2004]
- p35 (regulatory and activating subunit, particulate localization of enzyme complex); Mus musculus [Shelton 2004]
- p35 (regulatory subunit and activator of Cdk5); Rattus norvegicus, Sus scrofa, Canis lupus familiaris [Kesavapany 2004]
- p35 (regulatory subunit and activator of Cdk5, membrane-bound, in neuronal growth cones, p35 is cleaved to p25 by calpain leading to hyperactivation of Cdk5); Mus musculus, Homo sapiens [Kesavapany 2004]
- p35 (regulatory subunit of Cdk5); Rattus norvegicus, Gallus gallus [Zhu 2005, Hahn 2005]
- p35 (regulatory subunit, p35 is cleaved to p25 by calpain); Mus musculus, Homo sapiens [Hisanaga 2010]
- p35 (the cyclin is the regulatory subunit, dependent on); Mus musculus, Rattus norvegicus [Li 2003b]
- p35 (tightly bound neuronal activators of cdk5, required for activity with regulatory function, p39 activates to a greater extent compared to p35 in vitro); Mus musculus [Takahashi 2003]
- p39; Rattus norvegicus, Danio rerio [Chen 2008a, Kanungo 2009]
- p39 (activation is dependent on non-cyclin activator p39); Mus musculus [Cheung 2007]
- p39 (activation of Cdk5 requires association with two noncyclin neural-specific activators p35 and p39); Mus musculus [Cheung 2008]
- p39 (activation subunit, can substitute for p35, interacts with and activates Cdk5); Mus musculus, Homo sapiens, Rattus norvegicus [Hisanaga 2003]
- p39 (p35 or p39 are required by cdk5); Homo sapiens [Malmstroem 2012]
- p39 (principal activator); Mus musculus [Sen 2008]
- p39 (regulatory activating cofactor of cdk5); Rattus norvegicus [Zhen 2004]
- p39 (regulatory subunit and activator of Cdk5); Mus musculus, Homo sapiens, Rattus norvegicus, Sus scrofa, Canis lupus familiaris [Kesavapany 2004]
- p39 (regulatory subunit, Mice lacking p39 display an apparently normal phenotype); Mus musculus [Hisanaga 2010]
- p39 (regulatory subunit, an isoform of p35 with high homology but a larger C-terminal domain, and low homology in the N-terminus including a myristoylation site and a Lys-cluster in amino acids 75-85); Homo sapiens [Hisanaga 2010]
- p39 (tightly bound neuronal activators of cdk5, required for activity with regulatory function, p39 activates to a greater extent compared to p35 in vitro, p39 is the activator activator in vivo); Mus musculus [Takahashi 2003]
- p58 (regulatory subunit of CDK11); Homo sapiens [Zong 2005]
- Pcl10; Saccharomyces cerevisiae [Zheng 2013]
- PfMAT1 (stimulates Pfmrk kinase activity in a cyclin-dependent manner, does not affect autophosphorylation); Plasmodium falciparum [Chen 2006]
- progestin; Homo sapiens [Moore 2007]
- Protein phosphatase 2A (PP2A, enhances CDK8 kinase activity in vitro for the RNA polymerase II carboxy-terminal domain but not for histone H3. PP2A enhancement of CDK8 is independent of RV-cyclin expression and likely plays a role in the normal regulation of CDK8); Homo sapiens [Rovnak 2012]
- RV-cyclin (retroviral cyclin from Walleye dermal sarcoma virus, enhances CDK8 kinase activity in vitro for RNA polymerase II carboxy-terminal domain and histone H3. It is specific for cdk8, no activation of Cdk7 or Cdk9. The majority of the RV-cyclin structure is comprised of a cyclin box fold, which is responsible for binding to cyclin-dependent kinase-8. Two-hybrid interaction analysis in Saccharomyces cerevisiae strain Y190); Homo sapiens [Rovnak 2012]
- Triton X-100 (the detergent increases Cdk5-p35 activity with histone H1 and the autophosphorylation at p35); Rattus norvegicus [Zhu 2005]
- Tween 20 (the detergent increases Cdk5-p35 activity with histone H1 and the autophosphorylation at p35); Rattus norvegicus [Zhu 2005]

Inhibitors (-):
- CDK inhibitor p16INK4a fails to interact with PFTK1; p16INK4a fails to interact with PFTK1; Homo sapiens [Shu 2007]
- CDK is inhibited by phosphorylation through somatic Wee1A in M phase; Homo sapiens [Watanabe 2005]
- CDK-inhibitor-cyclin interaction mutational analysis, overview. Analysis of the inhibitor p27KIP1 docking site on cyclins, overview. Loss of p27KIP1 (or p21CIP) binding to the mutant cyclin D2-CDK complex, but not of p16INK4a; Homo sapiens [Cuomo 2011]
- CDK2 is inhibited by phosphorylation at Y14 and/or Y15 in the glycine-rich loop causing opening of the substrate binding box and affects binding of ATP; Homo sapiens [Bartova 2005]
- IC50 values for CDK1-cyclin B with pyrazolo[3,4-c]pyridazine inhibitors, overview; Marthasterias glacialis [Brana 2005]
- IC50 values of pyrido[2,3-d]pyrimidin-7-one inhibitors on Cdk4/cyclin D1, Cdk1/cyclin B, Cdk2/cyclinA, and Cdk2/cyclin E, overview, antiproliferating activity of pyrido[2,3-d]pyrimidin-7-one inhibitors on MDA-MB-435 cells, overview; Homo sapiens [VanderWel 2005]
- R-(+)-7-chloro-8-hydroxy-3-methyl-1-phenyl-2,3,4,5-tetrahydro-1H-3-benzazepine, i.e. SCH23390, or the PLCbeta antagonist 1-[6-([17beta-methoxyestra-1,3,5(10)-trien-17-yl]amino)hexyl]-1H-pyrrole-2,5-dione, i.e. U-73122, inhibit cdk5 transactivation by SKF83959 via the brain phosphatidylinositol-linked dopamin receptor, the transactivation is attenuated by calphostin C or by intracellular calcium chelator BAPTA; Rattus norvegicus [Zhen 2004]
- T-cell protein tyrosine phosphatase phosphorylation by CDK-cyclin is not affected by diverse stress-inducing agents, hyperosmotic shock, cold shock, heat, oxidative stress, nocodazole, and anisomycin, as well as mitogens such as EGF and FBS; Homo sapiens [Bukczynska 2004]
- acetylation markedly reduces both the kinase function and transcriptional activity; Homo sapiens [Sabo 2008]
- after irridation of one- or two-cell embryos the cdk1/cyclin B1 complex is blocked; Mus musculus [Baatout 2007]
- analysis of interactions between small molecule inhibitors with the ATP binding pocket of CDK2, determinations of binding structures and design of an inhibitor scaffold, overview; Homo sapiens [Furet 2003]
- autoregulation by a pseudosubstrate mechanism, overview; Mammalia [Kemp 1994]
- cell toxicity of the pyrazolo[3,4-c]pyridazine inhibitors on HeLa cells, overview, molecular modeling and analysis of binding structure of inhibitors to CDK2 using the CDK2 crystal structure, PDB code 1hck, modeling of ligand docking to the CDK2 structure, overview; Homo sapiens [Brana 2005]
- docking of CIP/KIP inhibitors and surface region involved, overview; Human gammaherpesvirus 8 [Cuomo 2011]
- dysregulation of Cdk5 occurs with aging and concomitantly with an increase in DNA damage; Mus musculus, Rattus norvegicus [Anne 2007]
- enzyme cofactor p35 levels in primary embryonal cortical neurons are reduced by glutamate-induced stimulation of NMDA or kainate receptors through NMDA or kainate, p35 is reduced via proteasomal degradation, reduced p35 leads to inhibition of Cdk5, no inhibition by casein kinase inhibitor CKI-7; Mus musculus [Wei 2005]
- enzyme inhibition results in a decrease in virus titers in vivo, overview; Homo sapiens [Sanchez 2004]
- evaluation of series of pyrazolo[4,3-h]quinazoline-3-carboxamides as inhibitors using diverse protein kinases, the compounds are active against CDK2/cyclin A, overview; Homo sapiens [Traquandi 2010]
- ginsenosides as inhibitors of cyclin-dependent kinase 5/p25, structure-activity relationships, overview. Ginsenosides Rd, F2, Rb3, Rb2, Rg3, Rc, and Rh2 are no inhibitors of Cdk5/p25. No inhibition by protopanaxadiol; Homo sapiens [Chen 2013]
- glutamate triggers the ubiquitination and subsequent degradation of p35 in neurons after autophosphorylation of Cdk5-p35 at p35; Homo sapiens, Mus musculus, Rattus norvegicus [Hisanaga 2003]
- inhibition mechanism; Homo sapiens [Li 2003a]
- inhibition of Cdk2 by inactivation of Cdc25 phosphatases; Homo sapiens [Enders 2006]
- inhibitor synthesis and evaluation of inhibitory potencies with cdk2/cyclin E and cdk5/p25, overview; Homo sapiens [Malmstroem 2012]
- inhibitor synthesis and screening, docking study, overview; Asteroidea, Homo sapiens [Ngompaza-Diarra 2012]
- integrin alpha1beta1 regulates phosphorylation of the axonal cytoskeleton protein, development of inhibitory peptides; Homo sapiens [Kesavapany 2004]
- molecular modeling of inhibitor-enzyme interactions; Plasmodium falciparum [Woodard 2003]
- negative feedback regulation mechanism via reduced stability, CDK-cyclin oscillates during the cell cycle, overview; eukaryota [Yang 2004]
- no effect by doxycycline on enzyme expression and activity; Mus musculus [Shelton 2004]
- no inhibition of the p25-Cdk5 kinase complex by PD98059 and SB203580; Homo sapiens [Hamdane 2003]
- nonionic detergent to solubilize Cdk5-p35 changes the kinase properties. Cdk1 is inhibited by Thr14/Tyr15 phosphorylation by the Wee1 family of kinases; Homo sapiens [Hisanaga 2010]
- not inhibited by the CDK inhibitor p21; Human betaherpesvirus 5 [Hume 2008]
- physiological effects of CDK inhibition, overview, CDKs are deactivated by dephosphorylation, protein p27Kip1 mediates CDK2 inhibition; Homo sapiens, Mus musculus, Rattus norvegicus [Andres 2004]
- regulation by reversible phosphorylation, overview; eukaryota [Hunter 1995]
- some cyclin-dependent kinases are inactivated by a complex of rapamycin with rapamycin-associated protein and FK506-binding protein; eukaryota [MacKintosh 1994]
- structure-function relationship of flavonoid inhibitors, IC50 values, overview; Homo sapiens [Lu 2005]
- (-)-cis-5,7-dihydroxyphenyl-8-[4-(3-hydroxy-1-methyl)piperidinyl]-4H-1-benzopyran-4-one; Homo sapiens [De Azevedo 1996]
- (1S,2R,3R)-3-[[9-iso-propyl-6-[[4-(2-pyridyl)phenyl]methylamino]purin-2-yl]amino]cyclohexane-1,2-diol; Asteroidea, Homo sapiens [Ngompaza-Diarra 2012]
- (2R)-2-hydroxy-3-[[9-(propan-2-yl)-6-[[4-(pyridin-2-yl)benzyl]amino]-9H-purin-2-yl]amino]propyl L-valinate; Asteroidea, Homo sapiens [Ngompaza-Diarra 2012]
- (2R)-2-{[9-(propan-2-yl)-6-({[4-(pyridin-2-yl)phenyl]methyl}amino)-9H-purin-2-yl]amino}butan-1-ol; Homo sapiens [Vymetalova 2016]
- (2R)-3-[[9-iso-propyl-6-[[4-(2-pyridyl)phenyl]methylamino]purin-2-yl]amino]propane-1,2-diol; Asteroidea, Homo sapiens [Ngompaza-Diarra 2012]
- (2S)-4-[[9-iso-propyl-6-[[4-(2-pyridyl)phenyl]methylamino]purin-2-yl]amino]butane-1,2-diol; Asteroidea, Homo sapiens [Ngompaza-Diarra 2012]
- (3-[[4-amino-6-(cyclohexylmethoxy)-5-nitrosopyrimidin-2-yl]amino]phenyl)acetonitrile; Homo sapiens [Marchetti 2007]
- (3-[[4-amino-6-(cyclohexylmethoxy)-5-nitrosopyrimidin-2-yl]amino]phenyl)methanol; Homo sapiens [Marchetti 2007]
- (3-[[4-amino-6-(cyclohexylmethoxy)pyrimidin-2-yl]amino]phenyl)acetonitrile (41% inhibition at 0.01 mM); Homo sapiens [Marchetti 2007]
- (3R,5S)-5-(hydroxymethyl)-1-[9-iso-propyl-6-[[4-(2-pyridyl)phenyl]methylamino]- purin-2-yl]pyrrolidin-3-ol; Homo sapiens [Ngompaza-Diarra 2012]
- (3R,5S)-5-(hydroxymethyl)-1-[9-iso-propyl-6-[[4-(2-pyridyl)phenyl]methylamino]-purin-2-yl]pyrrolidin-3-ol; Asteroidea [Ngompaza-Diarra 2012]
- (3Z)-3-(2-oxo-2-phenylethylidene)-1,3-dihydro-2H-indol-2-one (IC50 for CDK1 is above 0.016 mM); Homo sapiens [Woodard 2003]
- (3Z)-3-(2-oxo-2-phenylethylidene)-1,3-dihydro-2H-indol-2-one (IC50 for mrk is 0.0040 mM, and for PK5 0.15 mM, only weak inhibition of parasite strains D6 and W2 growth); Plasmodium falciparum [Woodard 2003]
- (3Z)-3-[2-(4-bromophenyl)-2-oxoethylidene]-1,3-dihydro-2H-indol-2-one (IC50 for CDK1 is 0.012 mM); Homo sapiens [Woodard 2003]
- (3Z)-3-[2-(4-bromophenyl)-2-oxoethylidene]-1,3-dihydro-2H-indol-2-one (IC50 for mrk is 0.0035 mM, and for PK5 0.13 mM, only weak inhibition of parasite strains D6 and W2 growth); Plasmodium falciparum [Woodard 2003]
- (3Z)-5-bromo-3-(2-oxo-2-phenylethylidene)-1,3-dihydro-2H-indol-2-one (IC50 for CDK1 is 0.030 mM); Homo sapiens [Woodard 2003]
- (3Z)-5-bromo-3-(2-oxo-2-phenylethylidene)-1,3-dihydro-2H-indol-2-one (IC50 for mrk is 0.0031 mM, and for PK5 0.12 mM, only weak inhibition of parasite strains D6 and W2 growth); Plasmodium falciparum [Woodard 2003]
- (3Z)-5-bromo-3-[2-(4-fluorophenyl)-2-oxoethylidene]-1,3-dihydro-2H-indol-2-one (IC50 for CDK1 is 0.029 mM); Homo sapiens [Woodard 2003]
- (3Z)-5-bromo-3-[2-(4-fluorophenyl)-2-oxoethylidene]-1,3-dihydro-2H-indol-2-one (IC50 for mrk is 0.0014 mM, and for PK5 0.19 mM, only weak inhibition of parasite strains D6 and W2 growth); Plasmodium falciparum [Woodard 2003]
- (3Z)-5-bromo-3-[2-(4-methylphenyl)-2-oxoethylidene]-1,3-dihydro-2H-indol-2-one (IC50 for CDK1 is 0.029 mM); Homo sapiens [Woodard 2003]
- (3Z)-5-bromo-3-[2-(4-methylphenyl)-2-oxoethylidene]-1,3-dihydro-2H-indol-2-one (IC50 for mrk is 0.0029 mM, and for PK5 0.12 mM, only weak inhibition of parasite strains D6 and W2 growth); Plasmodium falciparum [Woodard 2003]
- (4,5-diphenyl-1H-pyrazolo[3,4-c]pyridazin-3-yl)hydrazine trihydrochloride; Homo sapiens, Marthasterias glacialis [Brana 2005]
- (4-[[4-amino-6-(cyclohexylmethoxy)-5-nitrosopyrimidin-2-yl]amino]phenyl)acetonitrile; Homo sapiens [Marchetti 2007]
- (4-[[4-amino-6-(cyclohexylmethoxy)pyrimidin-2-yl]amino]phenyl)acetonitrile; Homo sapiens [Marchetti 2007]
- (5Z)-2-(benzylamino)-5-(quinolin-6-ylmethylidene)-1,3-thiazol-4(5H)-one; Homo sapiens [Chen 2007]
- (5Z)-2-(butylamino)-5-(quinolin-6-ylmethylidene)-1,3-thiazol-4(5H)-one; Homo sapiens [Chen 2007]
- (5Z)-2-(cyclopropylamino)-5-(quinolin-6-ylmethylidene)-1,3-thiazol-4(5H)-one; Homo sapiens [Chen 2007]
- (5Z)-2-(methoxyamino)-5-(quinolin-6-ylmethylidene)-1,3-thiazol-4(5H)-one; Homo sapiens [Chen 2007]
- (5Z)-2-(methylamino)-5-(quinolin-6-ylmethylidene)-1,3-thiazol-4(5H)-one; Homo sapiens [Chen 2007]
- (5Z)-2-(phenylamino)-5-(quinolin-6-ylmethylidene)-1,3-thiazol-4(5H)-one; Homo sapiens [Chen 2007]
- (5Z)-2-[(2,6-dichlorobenzyl)amino]-5-(quinolin-6-ylmethylidene)-1,3-thiazol-4(5H)-one; Homo sapiens [Chen 2007]
- (5Z)-2-[(2-bromobenzyl)amino]-5-(quinolin-6-ylmethylidene)-1,3-thiazol-4(5H)-one; Homo sapiens [Chen 2007]
- (5Z)-2-[(2-chlorobenzyl)amino]-5-(quinolin-6-ylmethylidene)-1,3-thiazol-4(5H)-one; Homo sapiens [Chen 2007]
- (5Z)-2-[(2-methoxybenzyl)amino]-5-(quinolin-6-ylmethylidene)-1,3-thiazol-4(5H)-one; Homo sapiens [Chen 2007]
- (5Z)-2-[(2-phenylethyl)amino]-5-(quinolin-6-ylmethylidene)-1,3-thiazol-4(5H)-one; Homo sapiens [Chen 2007]
- (5Z)-2-[(2-pyridin-2-ylethyl)amino]-5-(quinolin-6-ylmethylidene)-1,3-thiazol-4(5H)-one; Homo sapiens [Chen 2007]
- (5Z)-2-[(3-hydroxy-2-phenylpropyl)amino]-5-(quinolin-6-ylmethylidene)-1,3-thiazol-4(5H)-one; Homo sapiens [Chen 2007]
- (5Z)-2-[(3-phenylpropyl)amino]-5-(quinolin-6-ylmethylidene)-1,3-thiazol-4(5H)-one; Homo sapiens [Chen 2007]
- (5Z)-2-[(pyridin-2-ylmethyl)amino]-5-(quinolin-6-ylmethylidene)-1,3-thiazol-4(5H)-one; Homo sapiens [Chen 2007]
- (5Z)-2-[[(1R)-1-benzyl-2-hydroxyethyl]amino]-5-(quinolin-6-ylmethylidene)-1,3-thiazol-4(5H)-one; Homo sapiens [Chen 2007]
- (5Z)-2-[[(1R)-2-hydroxy-1-phenylethyl]amino]-5-(quinolin-6-ylmethylidene)-1,3-thiazol-4(5H)-one; Homo sapiens [Chen 2007]
- (5Z)-2-[[(1R)-2-methoxy-1-phenylethyl]amino]-5-(quinolin-6-ylmethylidene)-1,3-thiazol-4(5H)-one; Homo sapiens [Chen 2007]
- (5Z)-2-[[(1R,2S)-2-phenylcyclopropyl]amino]-5-(quinolin-6-ylmethylidene)-1,3-thiazol-4(5H)-one; Homo sapiens [Chen 2007]
- (5Z)-2-[[(1S)-1-benzyl-2-hydroxyethyl]amino]-5-(quinolin-6-ylmethylidene)-1,3-thiazol-4(5H)-one; Homo sapiens [Chen 2007]
- (5Z)-2-[[(1S)-2-hydroxy-1-phenylethyl]amino]-5-(quinolin-6-ylmethylidene)-1,3-thiazol-4(5H)-one; Homo sapiens [Chen 2007]
- (5Z)-2-[[2-(2-chlorophenyl)ethyl]amino]-5-(quinolin-6-ylmethylidene)-1,3-thiazol-4(5H)-one; Homo sapiens [Chen 2007]
- (5Z)-2-[[2-(2-ethoxyphenyl)ethyl]amino]-5-(quinolin-6-ylmethylidene)-1,3-thiazol-4(5H)-one; Homo sapiens [Chen 2007]
- (5Z)-2-[[2-(2-fluorophenyl)ethyl]amino]-5-(quinolin-6-ylmethylidene)-1,3-thiazol-4(5H)-one; Homo sapiens [Chen 2007]

References:
[MacKintosh 1994] MacKintosh, C.; MacKintosh, R.W. Inhibitors of protein kinases and phosphatases (1994), Trends Biochem. Sci., 19, 444-448.
[Hunter 1995] Hunter, T. Protein kinases and phosphatases: the yin and yang of protein phosphorylation and signaling (1995), Cell, 80, 225-236.
[Kemp 1994] Kemp, B.E.; Parker, M.W.; Hu, S.; Tiganis, T.; House, C. Substrate and pseudosubstrate interactions with protein kinases: determinants of specificity (1994), Trends Biochem. Sci., 19, 440-444.
[De Azevedo 1996] De Azevedo, W.F., Jr.; Mueller-Dieckmann, H.J.; Schulze-Gahmen, U.; Worland, P.J.; Sausville, E.; Kim, S.H. Structural basis for specificity and potency of a flavonoid inhibitor of human CDK2, a cell cycle kinase (1996), Proc. Natl. Acad. Sci. USA, 93, 2735-2740.
[Takahashi 2003] Takahashi, S.; Saito, T.; Hisanaga, S.; Pant, H.C.; Kulkarni, A.B. Tau phosphorylation by cyclin-dependent kinase 5/p39 during brain development reduces its affinity for microtubules (2003), J. Biol. Chem., 278, 10506-10515.
[Hamdane 2003] Hamdane, M.; Sambo, A.V.; Delobel, P.; Begard, S.; Violleau, A.; Delacourte, A.; Bertrand, P.; Benavides, J.; Buee, L. Mitotic-like tau phosphorylation by p25-Cdk5 kinase complex (2003), J. Biol. Chem., 278, 34026-34034.
[Darios 2005] Darios, F.; Muriel, M.P.; Khondiker, M.E.; Brice, A.; Ruberg, M. Neurotoxic calcium transfer from endoplasmic reticulum to mitochondria is regulated by cyclin-dependent kinase 5-dependent phosphorylation of tau (2005), J. Neurosci., 25, 4159-4168.
[Shelton 2004] Shelton, S.B.; Krishnamurthy, P.; Johnson, G.V. Effects of cyclin-dependent kinase-5 activity on apoptosis and tau phosphorylation in immortalized mouse brain cortical cells (2004), J. Neurosci. Res., 76, 110-120.
[Bukczynska 2004] Bukczynska, P.; Klingler-Hoffmann, M.; Mitchelhill, K.I.; Lam, M.H.C.; Ciccomancini, M.; Tonks, N.K.; Sarcevic, B.; Kemp, B.E.; Tiganis, T. The T-cell protein tyrosine phosphatase is phosphorylated on Ser-304 by cyclin-dependent protein kinases in mitosis (2004), Biochem. J., 380, 939-949.
[Li 2003a] Li, J.; Joo, S.H.; Tsai, M.D. An NF-kappaB-specific inhibitor, IkappaBalpha, binds to and inhibits cyclin-dependent kinase 4 (2003), Biochemistry, 42, 13476-13483.
[Li 2004] Li, J.; Melvin, W.S.; Tsai, M.D.; Muscarella, P. The nuclear protein p34SEI-1 regulates the kinase activity of cyclin-dependent kinase 4 in a concentration-dependent manner (2004), Biochemistry, 43, 4394-4399.
[Kesavapany 2004] Kesavapany, S.; Li, B.S.; Amin, N.; Zheng, Y.L.; Grant, P.; Pant, H.C. Neuronal cyclin-dependent kinase 5: role in nervous system function and its specific inhibition by the Cdk5 inhibitory peptide (2004), Biochim. Biophys. Acta, 1697, 143-153.
[Yang 2004] Yang, L.; MacLellan, W.R.; Han, Z.; Weiss, J.N.; Qu, Z. Multisite phosphorylation and network dynamics of cyclin-dependent kinase signaling in the eukaryotic cell cycle (2004), Biophys. J., 86, 3432-3443.
[Andres 2004] Andres, V. Control of vascular cell proliferation and migration by cyclin-dependent kinase signalling: new perspectives and therapeutic potential (2004), Cardiovasc. Res., 63, 11-21.
[Furet 2003] Furet, P. X-ray crystallographic studies of CDK2, a basis for cyclin-dependent kinase inhibitor design in anti-cancer drug research (2003), Curr. Med. Chem. Anticancer Agents, 3, 15-23.
[Zong 2005] Zong, H.; Li, Z.; Liu, L.; Hong, Y.; Yun, X.; Jiang, J.; Chi, Y.; Wang, H.; Shen, X.; Hu, Y.; Niu, Z.; Gu, J. Cyclin-dependent kinase 11(p58) interacts with HBO1 and enhances its histone acetyltransferase activity (2005), FEBS Lett., 579, 3579-3588.
[Li 2003b] Li, B.S.; Ma, W.; Jaffe, H.; Zheng, Y.; Takahashi, S.; Zhang, L.; Kulkarni, A.B.; Pant, H.C. Cyclin-dependent kinase-5 is involved in neuregulin-dependent activation of phosphatidylinositol 3-kinase and Akt activity mediating neuronal survival (2003), J. Biol. Chem., 278, 35702-35709.
[Woodard 2003] Woodard, C.L.; Li, Z.; Kathcart, A.K.; Terrell, J.; Gerena, L.; Lopez-Sanchez, M.; Kyle, D.E.; Bhattacharjee, A.K.; Nichols, D.A.; Ellis, W.; Prigge, S.T.; Geyer, J.A.; Waters, N.C. Oxindole-based compounds are selective inhibitors of Plasmodium falciparum cyclin dependent protein kinases (2003), J. Med. Chem., 46, 3877-3882.
[VanderWel 2005] VanderWel, S.N.; Harvey, P.J.; McNamara, D.J.; Repine, J.T.; Keller, P.R.; Quin, J.3rd.; Booth, R.J.; Elliott, W.L.; Dobrusin, E.M.; Fry, D.W.; Toogood, P.L. Pyrido[2,3-d]pyrimidin-7-ones as specific inhibitors of cyclin-dependent kinase 4 (2005), J. Med. Chem., 48, 2371-2387.
[Brana 2005] Brana, M.F.; Cacho, M.; Garcia, M.L.; Mayoral, E.P.; Lopez, B.; de Pascual-Teresa, B.; Ramos, A.; Acero, N.; Llinares, F.; Munoz-Mingarro, D.; Lozach, O.; Meijer, L. Pyrazolo[3,4-c]pyridazines as novel and selective inhibitors of cyclin-dependent kinases (2005), J. Med. Chem., 48, 6843-6854.
[Lu 2005] Lu, H.; Chang, D.J.; Baratte, B.; Meijer, L.; Schulze-Gahmen, U. Crystal structure of a human cyclin-dependent kinase 6 complex with a flavonol inhibitor, fisetin (2005), J. Med. Chem., 48, 737-743.
[Wei 2005] Wei, F.Y.; Tomizawa, K.; Ohshima, T.; Asada, A.; Saito, T.; Nguyen, C.; Bibb, J.A.; Ishiguro, K.; Kulkarni, A.B.; Pant, H.C.; Mikoshiba, K.; Matsui, H.; Hisanaga, S. Control of cyclin-dependent kinase 5 (Cdk5) activity by glutamatergic regulation of p35 stability (2005), J. Neurochem., 93, 502-512.
[Zhu 2005] Zhu, Y.S.; Saito, T.; Asada, A.; Maekawa, S.; Hisanaga, S. Activation of latent cyclin-dependent kinase 5 (Cdk5)-p35 complexes by membrane dissociation (2005), J. Neurochem., 94, 1535-1545.
[Sanchez 2004] Sanchez, V.; McElroy, A.K.; Yen, J.; Tamrakar, S.; Clark, C.L.; Schwartz, R.A.; Spector, D.H. Cyclin-dependent kinase activity is required at early times for accurate processing and accumulation of the human cytomegalovirus UL122-123 and UL37 immediate-early transcripts and at later times for virus production (2004), J. Virol., 78, 11219-11232.
[Pic-Taylor 2004] Pic-Taylor, A.; Darieva, Z.; Morgan, B.A.; Sharrocks, A.D. Regulation of cell cycle-specific gene expression through cyclin-dependent kinase-mediated phosphorylation of the forkhead transcription factor Fkh2p (2004), Mol. Cell. Biol., 24, 10036-10046.
[Zhen 2004] Zhen, X.; Goswami, S.; Abdali, S.A.; Gil, M.; Bakshi, K.; Friedman, E. Regulation of cyclin-dependent kinase 5 and calcium/calmodulin-dependent protein kinase II by phosphatidylinositol-linked dopamine receptor in rat brain (2004), Mol. Pharmacol., 66, 1500-1507.
[Hahn 2005] Hahn, C.M.; Kleinholz, H.; Koester, M.P.; Grieser, S.; Thelen, K.; Pollerberg, G.E. Role of cyclin-dependent kinase 5 and its activator P35 in local axon and growth cone stabilization (2005), Neuroscience, 134, 449-465.
[Hisanaga 2003] Hisanaga, S.; Saito, T. The regulation of cyclin-dependent kinase 5 activity through the metabolism of p35 or p39 Cdk5 activator (2003), Neurosignals, 12, 221-229.
[Gompel 2004] Gompel, M.; Soulie, C.; Ceballos-Picot, I.; Meijer, L. Expression and activity of cyclin-dependent kinases and glycogen synthase kinase-3 during NT2 neuronal differentiation (2004), Neurosignals, 13, 134-143.
[Fu 2004] Fu, A.K.; Fu, W.Y.; Ng, A.K.; Chien, W.W.; Ng, Y.P.; Wang, J.H.; Ip, N.Y. Cyclin-dependent kinase 5 phosphorylates signal transducer and activator of transcription 3 and regulates its transcriptional activity (2004), Proc. Natl. Acad. Sci. USA, 101, 6728-6733.
[Watanabe 2005] Watanabe, N.; Arai, H.; Iwasaki, J.i.; Shiina, M.; Ogata, K.; Hunter, T.; Osada, H. Cyclin-dependent kinase (CDK) phosphorylation destabilizes somatic wee1 via multiple pathways (2005), Proc. Natl. Acad. Sci. USA, 102, 11663-11668.
[Bartova 2005] Bartova, I.; Otyepka, M.; Kriz, Z.; Koca, J. The mechanism of inhibition of the cyclin-dependent kinase-2 as revealed by the molecular dynamics study on the complex CDK2 with the peptide substrate HHASPRK (2005), Protein Sci., 14, 445-451.
[Li 2006] Li, T.; Hawkes, C.; Qureshi, H.Y.; Kar, S.; Paudel, H.K. Cyclin-dependent protein kinase 5 primes microtubule-associated protein tau site-specifically for glycogen synthase kinase 3beta (2006), Biochemistry, 45, 3134-3145.
[Strock 2006] Strock, C.J.; Park, J.I.; Nakakura, E.K.; Bova, G.S.; Isaacs, J.T.; Ball, D.W.; Nelkin, B.D. Cyclin-dependent kinase 5 activity controls cell motility and metastatic potential of prostate cancer cells (2006), Cancer Res., 66, 7509-7515.
[Enders 2006] Enders, G.H.; Maude, S.L. Traffic safety for the cell: influence of cyclin-dependent kinase activity on genomic stability (2006), Gene, 371, 1-6.
[Baatout 2007] Baatout, S.; Mueller, W.; Michaux, A.; Buset, J.; Schoonjans, W.; Jacquet, P. Histone H1 and cdk1 kinase activities in early embryos of four mouse strains after X-irradiation (2007), In Vivo, 21, 571-582.
[Avraham 2007] Avraham, E.; Rott, R.; Liani, E.; Szargel, R.; Engelender, S. Phosphorylation of Parkin by the cyclin-dependent kinase 5 at the linker region modulates its ubiquitin-ligase activity and aggregation (2007), J. Biol. Chem., 282, 12842-12850.
[Chen 2006] Chen, Y.; Jirage, D.; Caridha, D.; Kathcart, A.K.; Cortes, E.A.; Dennull, R.A.; Geyer, J.A.; Prigge, S.T.; Waters, N.C. Identification of an effector protein and gain-of-function mutants that activate Pfmrk, a malarial cyclin-dependent protein kinase (2006), Mol. Biochem. Parasitol., 149, 48-57.
[Kino 2007] Kino, T.; Ichijo, T.; Amin, N.D.; Kesavapany, S.; Wang, Y.; Kim, N.; Rao, S.; Player, A.; Zheng, Y.L.; Garabedian, M.J.; Kawasaki, E.; Pant, H.C.; Chrousos, G.P. Cyclin-dependent kinase 5 differentially regulates the transcriptional activity of the glucocorticoid receptor through phosphorylation: clinical implications for the nervous system response to glucocorticoids and stress (2007), Mol. Endocrinol., 21, 1552-1568.
[Pareek 2006] Pareek, T.K.; Keller, J.; Kesavapany, S.; Pant, H.C.; Iadarola, M.J.; Brady, R.O.; Kulkarni, A.B. Cyclin-dependent kinase 5 activity regulates pain signaling (2006), Proc. Natl. Acad. Sci. USA, 103, 791-796.
[Shu 2007] Shu, F.; Lv, S.; Qin, Y.; Ma, X.; Wang, X.; Peng, X.; Luo, Y.; Xu, B.E.; Sun, X.; Wu, J. Functional characterization of human PFTK1 as a cyclin-dependent kinase (2007), Proc. Natl. Acad. Sci. USA, 104, 9248-9253.
[Moore 2007] Moore, N.L.; Narayanan, R.; Weigel, N.L. Cyclin dependent kinase 2 and the regulation of human progesterone receptor activity (2007), Steroids, 72, 202-209.
[Liu 2008] Liu, M.; Choi, S.; Cuny, G.D.; Ding, K.; Dobson, B.C.; Glicksman, M.A.; Auerbach, K.; Stein, R.L. Kinetic studies of Cdk5/p25 kinase: phosphorylation of tau and complex inhibition by two prototype inhibitors (2008), Biochemistry, 47, 8367-8377.
[Chen 2007] Chen, S.; Chen, L.; Le, N.T.; Zhao, C.; Sidduri, A.; Lou, J.P.; Michoud, C.; Portland, L.; Jackson, N.; Liu, J.J.; Konzelmann, F.; Chi, F.; Tovar, C.; Xiang, Q.; Chen, Y.; Wen, Y.; Vassilev, L.T. Synthesis and activity of quinolinyl-methylene-thiazolinones as potent and selective cyclin-dependent kinase 1 inhibitors (2007), Bioorg. Med. Chem. Lett., 17, 2134-2138.
[Cheung 2007] Cheung, Z.H.; Ip, N.Y. The roles of cyclin-dependent kinase 5 in dendrite and synapse development (2007), Biotechnol. J., 2, 949-957.
[Chen 2008a] Chen, X.; Huang, T.; Zhang, J.; Song, J.; Chen, L.; Zhu, Y. Involvement of calpain and p25 of CDK5 pathway in ginsenoside Rb1s attenuation of beta-amyloid peptide25-35-induced tau hyperphosphorylation in cortical neurons (2008), Brain Res., 1200, 99-106.
[Sen 2008] Sen, A.; Thom, M.; Nikolic, M.; Sisodiya, S.M. The potential role of cyclin-dependent kinase 5 in focal cortical dysplasia (2008), Dev. Neurosci., 30, 96-104.
[Taniguchi 2007] Taniguchi, M.; Taoka, M.; Itakura, M.; Asada, A.; Saito, T.; Kinoshita, M.; Takahashi, M.; Isobe, T.; Hisanaga, S. Phosphorylation of adult type Sept5 (CDCrel-1) by cyclin-dependent kinase 5 inhibits interaction with syntaxin-1 (2007), J. Biol. Chem., 282, 7869-7876.
[Saito 2007] Saito, T.; Konno, T.; Hosokawa, T.; Asada, A.; Ishiguro, K.; Hisanaga, S. p25/cyclin-dependent kinase 5 promotes the progression of cell death in nucleus of endoplasmic reticulum-stressed neurons (2007), J. Neurochem., 102, 133-140.
[Anne 2007] Anne, S.L.; Saudou, F.; Humbert, S. Phosphorylation of huntingtin by cyclin-dependent kinase 5 is induced by DNA damage and regulates wild-type and mutant huntingtin toxicity in neurons (2007), J. Neurosci., 27, 7318-7328.
[Paoletti 2008] Paoletti, P.; Vila, I.; Rife, M.; Lizcano, J.M.; Alberch, J.; Gines, S. Dopaminergic and glutamatergic signaling crosstalk in Huntingtons disease neurodegeneration: the role of p25/cyclin-dependent kinase 5 (2008), J. Neurosci., 28, 10090-10101.
[Amin 2008] Amin, N.D.; Zheng, Y.L.; Kesavapany, S.; Kanungo, J.; Guszczynski, T.; Sihag, R.K.; Rudrabhatla, P.; Albers, W.; Grant, P.; Pant, H.C. Cyclin-dependent kinase 5 phosphorylation of human septin SEPT5 (hCDCrel-1) modulates exocytosis (2008), J. Neurosci., 28, 3631-3643.
[Cheung 2008] Cheung, Z.H.; Gong, K.; Ip, N.Y. Cyclin-dependent kinase 5 supports neuronal survival through phosphorylation of Bcl-2 (2008), J. Neurosci., 28, 4872-4877.
[Hsiao 2008] Hsiao, Y.H.; Chen, P.S.; Yeh, S.H.; Lin, C.H.; Gean, P.W. N-acetylcysteine prevents beta-amyloid toxicity by a stimulatory effect on p35/cyclin-dependent kinase 5 activity in cultured cortical neurons (2008), J. Neurosci. Res., 86, 2685-2695.
[Sabo 2008] Sabo, A.; Lusic, M.; Cereseto, A.; Giacca, M. Acetylation of conserved lysines in the catalytic core of cyclin-dependent kinase 9 inhibits kinase activity and regulates transcription (2008), Mol. Cell. Biol., 28, 2201-2212.
[Marchetti 2007] Marchetti, F.; Sayle, K.L.; Bentley, J.; Clegg, W.; Curtin, N.J.; Endicott, J.A.; Golding, B.T.; Griffin, R.J.; Haggerty, K.; Harrington, R.W.; Mesguiche, V.; Newell, D.R.; Noble, M.E.; Parsons, R.J.; Pratt, D.J.; Wang, L.Z.; Hardcastle, I.R. Structure-based design of 2-arylamino-4-cyclohexylmethoxy-5-nitroso-6-aminopyrimidine inhibitors of cyclin-dependent kinase 2 (2007), Org. Biomol. Chem., 5, 1577-1585.
[Hume 2008] Hume, A.J.; Finkel, J.S.; Kamil, J.P.; Coen, D.M.; Culbertson, M.R.; Kalejta, R.F. Phosphorylation of retinoblastoma protein by viral protein with cyclin-dependent kinase function (2008), Science, 320, 797-799.
[BRENDA reference 695204] BRENDA reference 695204 
[Kanungo 2009] Kanungo, J.; Zheng, Y.L.; Amin, N.D.; Kaur, S.; Ramchandran, R.; Pant, H.C. Specific inhibition of cyclin-dependent kinase 5 activity induces motor neuron development in vivo (2009), Biochem. Biophys. Res. Commun., 386, 263-267.
[Tan 2010] Tan, V.B.; Zhang, B.; Lim, K.M.; Tay, T.E. Explaining the inhibition of cyclin-dependent kinase 5 by peptides derived from p25 with molecular dynamics simulations and MM-PBSA (2010), J. Mol. Model., 16, 1-8.
[Malmstroem 2012] Malmstroem, J.; Viklund, J.; Slivo, C.; Costa, A.; Maudet, M.; Sandelin, C.; Hiller, G.; Olsson, L.L.; Aagaard, A.; Geschwindner, S.; Xue, Y.; Vasaenge, M. Synthesis and structure-activity relationship of 4-(1,3-benzothiazol-2-yl)-thiophene-2-sulfonamides as cyclin-dependent kinase 5 (cdk5)/p25 inhibitors (2012), Bioorg. Med. Chem. Lett., 22, 5919-5923.
[Ngompaza-Diarra 2012] Ngompaza-Diarra, J.; Bettayeb, K.; Gresh, N.; Meijer, L.; Oumata, N. Synthesis and biological evaluation of selective and potent cyclin-dependent kinase inhibitors (2012), Eur. J. Med. Chem., 56, 210-216.
[Cuomo 2011] Cuomo, M.E.; Platt, G.M.; Pearl, L.H.; Mittnacht, S. Cyclin-cyclin-dependent kinase regulatory response is linked to substrate recognition (2011), J. Biol. Chem., 286, 9713-9725.
[Traquandi 2010] Traquandi, G.; Ciomei, M.; Ballinari, D.; Casale, E.; Colombo, N.; Croci, V.; Fiorentini, F.; Isacchi, A.; Longo, A.; Mercurio, C.; Panzeri, A.; Pastori, W.; Pevarello, P.; Volpi, D.; Roussel, P.; Vulpetti, A.; Brasca, M.G. Identification of potent pyrazolo[4,3-h]quinazoline-3-carboxamides as multi-cyclin-dependent kinase inhibitors (2010), J. Med. Chem., 53, 2171-2187.
[Hisanaga 2010] Hisanaga, S.; Endo, R. Regulation and role of cyclin-dependent kinase activity in neuronal survival and death (2010), J. Neurochem., 115, 1309-1321.
[Rovnak 2012] Rovnak, J.; Brewster, C.D.; Quackenbush, S.L. Retroviral cyclin enhances cyclin-dependent kinase-8 activity (2012), J. Virol., 86, 5742-5751.
[Chen 2013] Chen, N.; Yang, H.; Niu, J.; Liu, S. Determination of kinetic parameters and structure-activity relationships of ginsenosides as inhibitors of cyclin-dependent kinase 5/p25 using ultra-pressure liquid chromatography with triple quadrupole tandem mass spectrometry (2013), Rapid Commun. Mass Spectrom., 27, 985-992.
[Vymetalova 2016] Vymetalova, L.; Havlicek, L.; Sturc, A.; Skraskova, Z.; Jorda, R.; Pospisil, T.; Strnad, M.; Krystof, V. 5-Substituted 3-isopropyl-7-[4-(2-pyridyl)benzyl]amino-1(2)H-pyrazolo[4,3-d]pyrimidines with anti-proliferative activity as potent and selective inhibitors of cyclin-dependent kinases (2016), Eur. J. Med. Chem., 110, 291-301.
[Zheng 2013] Zheng, F.; Quiocho, F.A. New structural insights into phosphorylation-free mechanism for full cyclin-dependent kinase (CDK)-cyclin activity and substrate recognition (2013), J. Biol. Chem., 288, 30682-30692.